Phosphatase: PPP1CA (protein phosphatase 1 catalytic subunit alpha)
Organism: Homo sapiens
Source: DEPOD

Protein substrates and sites (52):
- AHCYL1 (adenosylhomocysteinase like 1): Ser-68 LSRSIsQSSTD (in vitro and in vivo); PMID 17635105
- AKT1 (AKT serine/threonine kinase 1): Ser-473, Thr-450 HFPQFsYSASG, QMITItPPDQD (in vitro and in vivo); PMID 14633703, 20186153
- AURKA (aurora kinase A): Thr-288 SSRRTtLCGTL (in vitro); PMID 11039908
- AXIN1 (axin 1): Ser-75, Ser-77, Ser-217, Ser-469 YEPEGsASPTP, PEGSAsPTPPY, RTGSEsPKVCS, EENPEsILDEH (in vivo); PMID 17318175
- BAD (BCL2 associated agonist of cell death): Thr-117 SYPAGtEEDEG (in vitro); PMID 22820751
- BRCA1 (BRCA1 DNA repair associated): Ser-988, Ser-1423, Ser-1524 LFPIKsFVKTK, LEQHGsQPSNS, NRNYPsQEELI (in vitro and in vivo); PMID 12438214, 17603999
- CAD (carbamoyl-phosphate synthetase 2, aspartate transcarbamylase, and dihydroorotase): Ser-1406, Ser-1859 GGRRLsSFVTK, RIHRAsDPGLP (in vitro); PMID 4092695
- CAMK2A (calcium/calmodulin dependent protein kinase II alpha): Thr-286 MHRQEtVDCLK (in vitro); PMID 9109540
- CAMK2G (calcium/calmodulin dependent protein kinase II gamma): Thr-287 MHRQEtVECLR (in vitro); PMID 18338982
- CASP2 (caspase 2): Ser-135 EYREEsIDDGD (in vitro and in vivo); PMID 19531356
- CASP9 (caspase 9): Thr-125 VLRPEtPRPVD (in vitro and in vivo); PMID 16888006
- CDC25C (cell division cycle 25C): Ser-216 LYRSPsMPENL (in vitro); PMID 14592972, 16467385
- CDK9 (cyclin dependent kinase 9): Ser-175, Thr-186 LARAFsLAKNS, QPNRYtNRVVT (in vitro); PMID 21533037, 18483222
- CEP250 (centrosomal protein 250): (in vitro); PMID 10880350
- CSNK1E (casein kinase 1 epsilon): (in vitro); PMID 9430669
- EIF2AK2 (eukaryotic translation initiation factor 2 alpha kinase 2): (in vitro and in vivo); PMID 12138106
- EIF2S1 (eukaryotic translation initiation factor 2 subunit alpha): (in vitro and in vivo); PMID 9694816, 12941928, 21622569, 9023344
- GAD1 (glutamate decarboxylase 1): Thr-91 ARFRRtETDFS (in vitro); PMID 15147202
- GAD2 (glutamate decarboxylase 2): (in vitro); PMID 15147202
- H2AX (H2A.X variant histone): Ser-140 KATQAsQEY-- (in vitro); PMID 12926989
- IKZF1 (IKAROS family zinc finger 1): (in vitro and in vivo); PMID 19282287
- IRS1 (insulin receptor substrate 1): Ser-789 LRLSSsSGRLR (in vitro); PMID 26702053, 9849961
- LMNB1 (lamin B1): Ser-405 VSRASsSRSVR (in vitro); PMID 9368037
- MAPT (microtubule associated protein tau): Ser-199, Ser-202, Thr-205, Thr-212, Ser-214, Ser-235, Ser-262, Ser-396, Ser-404, Ser-409 in Isoform Tau-F (Tau-4) RSGYSsPGSPG, YSSPGsPGTPG, PGSPGtPGSRS, GSRSRtPSLPT, RSRTPsLPTPP, RTPPKsPSSAK, KSKIGsTENLK, EIVYKsPVVSG, VSGDTsPRHLS, SPRHLsNVSST (in vitro); PMID 16262633
- MASTL (microtubule associated serine/threonine kinase like): (in vitro); PMID 26396231, 26872783
- MBP (myelin basic protein): (in vitro); PMID 8617739, 16585947
- NCOR1 (nuclear receptor corepressor 1): (in vivo); PMID 12410313
- NOS3 (nitric oxide synthase 3): Thr-495 ITRKKtFKEVA (in vivo); PMID 19036824
- PARD3 (par-3 family cell polarity regulator): Ser-144, Ser-824 HVRRSsDPALT, GFGRQsMSEKR (in vitro); PMID 18641122
- POLD3 (DNA polymerase delta 3, accessory subunit): (in vitro and in vivo); PMID 18826257
- POLR2A (RNA polymerase II subunit A): multiple multiple (in vitro); PMID 12185079
- PPP1CA (protein phosphatase 1 catalytic subunit alpha): Thr-320 GGRPItPPRNS (in vitro); PMID 19396163
- PRKCA (protein kinase C alpha): (in vitro); PMID 9675027, 1575696
- PRKCB (protein kinase C beta): Thr-500, Thr-641, Ser-660 in Isoform Beta-II (PRKCB2) GVTTKtFCGTP, HPPVLtPPDQE, EFEGFsFVNSE (in vitro); PMID 8749392, 7961910
- PRKCD (protein kinase C delta): Thr-507, Ser-645, Ser-664 ESRAStFCGTP, EKARLsYSDKN, AFAGFsFVNPK (in vitro); PMID 11959144
- PRKD1 (protein kinase D1): (in vitro); PMID 9507012
- PTK2 (protein tyrosine kinase 2): Ser-722 RPGYPsPRSSE (in vitro); PMID 15975092, 11513739
- PTPN7 (protein tyrosine phosphatase non-receptor type 7): Ser-44 QERRGsNVALM (in vitro); PMID 14613483
- RAF1 (Raf-1 proto-oncogene, serine/threonine kinase): (in vitro); PMID 7604263
- RB1 (RB transcriptional corepressor 1): (in vitro); PMID 8380224, 8380637
- RYR1 (ryanodine receptor 1): (in vitro); PMID 9922179
- RYR2 (ryanodine receptor 2): Ser-2808, Ser-2814 RTRRIsQTSQV; QTSQVsVDAAH (in vitro and in vivo); PMID 18755143
- SF3B1 (splicing factor 3b subunit 1): (in vitro and in vivo); PMID 22940584, 18842582
- SMO (smoothened, frizzled class receptor): (in vitro); PMID 21730325
- SRSF10 (serine and arginine rich splicing factor 10): (in vitro); PMID 17936706
- STK3 (serine/threonine kinase 3): Thr-180 MAKRNtVIGTP (in vitro); PMID 21199877
- STK4 (serine/threonine kinase 4): Thr-183 MAKRNtVIGTP (in vitro); PMID 21199877
- TBC1D4 (TBC1 domain family member 4): Ser-588, Thr-642 RGRLGsVDSFE, RRRAHtFSHPP (in vitro); PMID 27246912
- TGFBR1 (transforming growth factor beta receptor 1): (in vitro); PMID 14718519
- TNNI3 (troponin I3, cardiac type): Ser-23, Ser-24 PVRRRsSANYR, VRRRSsANYRA (in vitro); PMID 16585947
- TNNT2 (troponin T2, cardiac type): Thr-204, Ser-208, Thr-294 QKQAQtERKSG, QTERKsGKRQT, GKAKVtGRWK- (in vitro); PMID 16585947
- TP53 (tumor protein p53): Ser-15, Ser-37 VEPPLsQETFS, LSPLPsQAMDD (in vitro and in vivo); PMID 15178317, 16501611
